Reaction: CO2 (MNXM13) + 2 NH4(+) (MNXM729302) + (S)-ureidoglycolate (MNXM733673) = 2 H(+) (MNXM1) + allantoate (MNXM584) + 2 H2O (WATER)
Mass and charge balanced.
Compounds:
- CO2 (MNXM13; chebi:16526), CO2, charge 0, SMILES O=C=O
- NH4(+) (MNXM729302; chebi:28938), H4N, charge 1, SMILES [H][N+]([H])([H])[H]
- (S)-ureidoglycolate (MNXM733673; chebi:57296), C3H5N2O4, charge -1, SMILES NC(=O)N[C@@H](O)C(=O)[O-]
- H(+) (MNXM1; mnx:PROTON), H, charge 1, SMILES [H+]
- allantoate (MNXM584; chebi:17536), C4H7N4O4, charge -1, SMILES NC(=O)NC(NC(N)=O)C(=O)[O-]
- H2O (WATER; mnx:WATER), H2O, charge 0, SMILES [H]O[H]

The same reaction in each source database:
- BiGG: CO2 CO2 + 2 Ammonium + (-)-Ureidoglycolate = Allantoate + 2 H+ + 2 H2O H2O
- Rhea: allantoate + 2 H2O + 2 H(+) = CO2 + (S)-ureidoglycolate + 2 NH4(+)
- Rhea: allantoate + 2 H2O + 2 H(+) => CO2 + (S)-ureidoglycolate + 2 NH4(+)
- Rhea: allantoate + 2 H2O + 2 H(+) <= CO2 + (S)-ureidoglycolate + 2 NH4(+)
- Rhea: allantoate + 2 H2O + 2 H(+) <=> CO2 + (S)-ureidoglycolate + 2 NH4(+)
- ModelSEED: 2 H2O + 2 H+ + Allantoate = CO2 + 2 NH3 + Ureidoglycolate

Names: Allantoate amidohydrolase; allantoate amidohydrolase; ALLTAMH; allantoate deiminase
EC numbers: 3.5.3.9 (allantoate deiminase)
Source identifiers: BiGG ALLTAMH, Rhea 32279, Rhea 32280, Rhea 32281, Rhea 32282, ModelSEED rxn08114
MetaNetX MNXR95768
